fuzheng huayu
Mus musculus, Comparative Toxicogenomics Database, MeSH C532829

Interactions in context:
- fuzheng huayu inhibits the reaction [3,5-diethoxycarbonyl-1,4-dihydrocollidine results in increased expression of ACTA2 protein] (PMID 37544346)
- fuzheng huayu inhibits the reaction [Carbon Tetrachloride results in increased expression of ACTA2 mRNA] (PMID 38042390)
- fuzheng huayu inhibits the reaction [Carbon Tetrachloride results in increased expression of ACTA2 protein] (PMID 37003405, 38042390)
- fuzheng huayu inhibits the reaction [EGF protein results in increased expression of ACTA2 protein] (PMID 37003405)
- fuzheng huayu inhibits the reaction [[Methionine deficiency co-treated with Choline deficiency] results in increased expression of ACTA2 mRNA] (PMID 38042390)
- fuzheng huayu inhibits the reaction [[Methionine deficiency co-treated with Choline deficiency] results in increased expression of ACTA2 protein] (PMID 38042390)
- fuzheng huayu inhibits the reaction [Carbon Tetrachloride results in increased phosphorylation of AKT1 protein] (PMID 37003405)
- fuzheng huayu inhibits the reaction [Carbon Tetrachloride results in increased expression of C5AR1 protein] (PMID 38042390)
- fuzheng huayu inhibits the reaction [3,5-diethoxycarbonyl-1,4-dihydrocollidine results in increased expression of CASP1 protein] (PMID 37544346)
- fuzheng huayu inhibits the reaction [Carbon Tetrachloride results in increased expression of COL1A1 mRNA] (PMID 38042390)
- fuzheng huayu inhibits the reaction [[Methionine deficiency co-treated with Choline deficiency] results in increased expression of COL1A1 mRNA] (PMID 38042390)
- fuzheng huayu inhibits the reaction [Carbon Tetrachloride results in increased expression of EGF protein] (PMID 37003405)
- fuzheng huayu inhibits the reaction [EGF protein results in decreased expression of FOS mRNA] (PMID 37003405)
- fuzheng huayu inhibits the reaction [EGF protein results in decreased expression of MAPK3 mRNA] (PMID 37003405)
- fuzheng huayu inhibits the reaction [EGF protein results in increased phosphorylation of EGFR protein] (PMID 37003405)
- fuzheng huayu inhibits the reaction [Carbon Tetrachloride results in increased phosphorylation of EGFR protein] (PMID 37003405)
- fuzheng huayu inhibits the reaction [Carbon Tetrachloride results in increased expression of and results in increased phosphorylation of FOS protein] (PMID 37003405)
- fuzheng huayu inhibits the reaction [3,5-diethoxycarbonyl-1,4-dihydrocollidine results in increased expression of GPT protein] (PMID 37544346)
- fuzheng huayu inhibits the reaction [Carbon Tetrachloride results in increased activity of GPT protein] (PMID 37003405)
- fuzheng huayu inhibits the reaction [Carbon Tetrachloride results in increased expression of GPT protein] (PMID 38042390)
- fuzheng huayu inhibits the reaction [[Methionine deficiency co-treated with Choline deficiency] results in increased expression of GPT protein] (PMID 38042390)
- fuzheng huayu inhibits the reaction [3,5-diethoxycarbonyl-1,4-dihydrocollidine results in increased expression of IL1B mRNA] (PMID 37544346)
- fuzheng huayu inhibits the reaction [3,5-diethoxycarbonyl-1,4-dihydrocollidine results in increased expression of IL1B protein] (PMID 37544346)
- fuzheng huayu inhibits the reaction [Carbon Tetrachloride results in increased expression of IL1B mRNA] (PMID 38042390)
- fuzheng huayu inhibits the reaction [[lipopolysaccharide, E coli O55-B5 co-treated with Adenosine Triphosphate] results in increased expression of IL1B mRNA] (PMID 37544346)
- fuzheng huayu inhibits the reaction [[lipopolysaccharide, E coli O55-B5 co-treated with Adenosine Triphosphate] results in increased secretion of and results in increased cleavage of IL1B protein] (PMID 37544346)
- fuzheng huayu inhibits the reaction [[lipopolysaccharide, E coli O55-B5 co-treated with Adenosine Triphosphate] results in increased secretion of IL1B protein] (PMID 37544346)
- fuzheng huayu inhibits the reaction [[Methionine deficiency co-treated with Choline deficiency] results in increased expression of IL1B mRNA] (PMID 38042390)
- fuzheng huayu inhibits the reaction [3,5-diethoxycarbonyl-1,4-dihydrocollidine results in increased expression of IL6 mRNA] (PMID 37544346)
- fuzheng huayu inhibits the reaction [[lipopolysaccharide, E coli O55-B5 co-treated with Adenosine Triphosphate] results in increased expression of IL6 mRNA] (PMID 37544346)
- fuzheng huayu inhibits the reaction [[lipopolysaccharide, E coli O55-B5 co-treated with Adenosine Triphosphate] results in increased secretion of IL6 protein] (PMID 37544346)
- fuzheng huayu inhibits the reaction [Carbon Tetrachloride results in increased phosphorylation of MAPK1 protein] (PMID 37003405)
- fuzheng huayu inhibits the reaction [Carbon Tetrachloride results in increased phosphorylation of MAPK3 protein] (PMID 37003405)
- fuzheng huayu inhibits the reaction [3,5-diethoxycarbonyl-1,4-dihydrocollidine results in increased expression of MYD88 mRNA] (PMID 37544346)
- fuzheng huayu inhibits the reaction [3,5-diethoxycarbonyl-1,4-dihydrocollidine results in increased expression of MYD88 protein] (PMID 37544346)
- fuzheng huayu inhibits the reaction [[lipopolysaccharide, E coli O55-B5 co-treated with Adenosine Triphosphate] results in increased expression of MYD88 protein] (PMID 37544346)
- fuzheng huayu inhibits the reaction [3,5-diethoxycarbonyl-1,4-dihydrocollidine results in increased expression of NFKB1 mRNA] (PMID 37544346)
- fuzheng huayu inhibits the reaction [3,5-diethoxycarbonyl-1,4-dihydrocollidine results in increased expression of NFKB2 mRNA] (PMID 37544346)
- fuzheng huayu inhibits the reaction [3,5-diethoxycarbonyl-1,4-dihydrocollidine results in increased expression of NLRP3 mRNA] (PMID 37544346)
- fuzheng huayu inhibits the reaction [3,5-diethoxycarbonyl-1,4-dihydrocollidine results in increased expression of NLRP3 protein] (PMID 37544346)
- fuzheng huayu inhibits the reaction [[lipopolysaccharide, E coli O55-B5 co-treated with Adenosine Triphosphate] results in increased expression of NLRP3 mRNA] (PMID 37544346)
- fuzheng huayu inhibits the reaction [[lipopolysaccharide, E coli O55-B5 co-treated with Adenosine Triphosphate] results in increased secretion of NLRP3 protein] (PMID 37544346)
- fuzheng huayu inhibits the reaction [Carbon Tetrachloride results in increased expression of PDGFB mRNA] (PMID 38042390)
- fuzheng huayu inhibits the reaction [[Methionine deficiency co-treated with Choline deficiency] results in increased expression of PDGFB mRNA] (PMID 38042390)
- fuzheng huayu inhibits the reaction [3,5-diethoxycarbonyl-1,4-dihydrocollidine results in increased expression of PYCARD protein] (PMID 37544346)
- fuzheng huayu inhibits the reaction [3,5-diethoxycarbonyl-1,4-dihydrocollidine results in increased phosphorylation of RELA protein] (PMID 37544346)
- fuzheng huayu inhibits the reaction [[lipopolysaccharide, E coli O55-B5 co-treated with Adenosine Triphosphate] results in increased phosphorylation of RELA protein] (PMID 37544346)
- fuzheng huayu inhibits the reaction [Carbon Tetrachloride results in increased phosphorylation of STAT3 protein] (PMID 37003405)
- fuzheng huayu inhibits the reaction [Carbon Tetrachloride results in increased expression of TGFB1 mRNA] (PMID 38042390)
- fuzheng huayu inhibits the reaction [[Methionine deficiency co-treated with Choline deficiency] results in increased expression of TGFB1 mRNA] (PMID 38042390)
- fuzheng huayu inhibits the reaction [3,5-diethoxycarbonyl-1,4-dihydrocollidine results in increased expression of TLR4 mRNA] (PMID 37544346)
- fuzheng huayu inhibits the reaction [3,5-diethoxycarbonyl-1,4-dihydrocollidine results in increased expression of TLR4 protein] (PMID 37544346)
- fuzheng huayu inhibits the reaction [[lipopolysaccharide, E coli O55-B5 co-treated with Adenosine Triphosphate] results in increased expression of TLR4 protein] (PMID 37544346)
- fuzheng huayu inhibits the reaction [3,5-diethoxycarbonyl-1,4-dihydrocollidine results in increased expression of TNF mRNA] (PMID 37544346)
- fuzheng huayu inhibits the reaction [Carbon Tetrachloride results in increased expression of TNF mRNA] (PMID 38042390)
- fuzheng huayu inhibits the reaction [[lipopolysaccharide, E coli O55-B5 co-treated with Adenosine Triphosphate] results in increased expression of TNF mRNA] (PMID 37544346)
- fuzheng huayu inhibits the reaction [[lipopolysaccharide, E coli O55-B5 co-treated with Adenosine Triphosphate] results in increased secretion of TNF protein] (PMID 37544346)
- fuzheng huayu inhibits the reaction [[Methionine deficiency co-treated with Choline deficiency] results in increased expression of TNF mRNA] (PMID 38042390)

Effects on cell and tissue processes:
- fuzheng huayu inhibits the reaction [3,5-diethoxycarbonyl-1,4-dihydrocollidine results in increased collagen fibril organization], in Liver (PMID 37544346)
- fuzheng huayu inhibits the reaction [Carbon Tetrachloride results in increased collagen fibril organization], in Liver (PMID 37003405, 38042390)
- fuzheng huayu inhibits the reaction [[Methionine deficiency co-treated with Choline deficiency] results in increased collagen fibril organization], in Liver (PMID 38042390)
- fuzheng huayu inhibits the reaction [Carbon Tetrachloride results in increased inflammatory response], in Liver (PMID 37003405)
- fuzheng huayu inhibits the reaction [[Carbon Tetrachloride results in increased inflammatory response] which results in increased macrophage migration], in Liver (PMID 38042390)
- fuzheng huayu inhibits the reaction [[[Methionine deficiency co-treated with Choline deficiency] results in increased inflammatory response] which results in increased macrophage migration], in Liver (PMID 38042390)
- fuzheng huayu inhibits the reaction [Carbon Tetrachloride results in increased L-aspartate:2-oxoglutarate aminotransferase activity], in Liver (PMID 37003405)
- fuzheng huayu inhibits the reaction [3,5-diethoxycarbonyl-1,4-dihydrocollidine results in increased leukocyte migration involved in inflammatory response], in Liver (PMID 37544346)
- fuzheng huayu inhibits the reaction [[[Methionine deficiency co-treated with Choline deficiency] affects triglyceride metabolic process] which results in increased abundance of Triglycerides], in Liver (PMID 38042390)
